Reaction: glutarate-semialdehyde:NAD+ oxidoreductase
KEGG reaction R02401

## Equation
5-Oxopentanoate + NAD+ + H2O <=> Glutarate + NADH + H+

## Compounds
  H2O (C00001, H2O)
  NAD+ (C00003, C21H28N7O14P2)
  NADH (C00004, C21H29N7O14P2)
  H+ (C00080, H)
  Glutarate (C00489, C5H8O4)
  5-Oxopentanoate (C03273, C5H8O3)

## Substrate-product pairs
  NAD+ / NADH (RC00001)
  Glutarate / 5-Oxopentanoate (RC00080)

## Pathways
  Lysine degradation (map00310)
  Metabolic pathways (map01100)
  Microbial metabolism in diverse environments (map01120)

## Modules
  Lysine degradation, bacteria, L-lysine => succinate (M00956)
  Lysine degradation, bacteria, L-lysine => glutarate => succinate/acetyl-CoA (M00957)

## Enzymes
  glutarate-semialdehyde dehydrogenase (EC 1.2.1.20)

## Orthologs
  succinate-semialdehyde dehydrogenase / glutarate-semialdehyde dehydrogenase (gabD, K00135): budding yeast UGA2; E. coli gabD
